Air Pollutants (part 29 of 49)
Mus musculus, Comparative Toxicogenomics Database, MeSH D000393

- [[Air Pollutants results in increased abundance of Particulate Matter] which co-treated with Ovalbumin] results in increased expression of NFKBID mRNA (PMID 32846909)
- [Air Pollutants results in increased abundance of Particulate Matter] which results in increased expression of NFKBIE mRNA (PMID 36008994)
- [Air Pollutants results in increased abundance of Particulate Matter] which results in increased expression of NFKBIZ mRNA (PMID 36008994)
- [Air Pollutants results in increased abundance of Particulate Matter] which results in increased expression of NGFR mRNA (PMID 32636363)
- [Air Pollutants results in increased abundance of Particulate Matter] which results in increased expression of NGLY1 mRNA (PMID 32579111)
- [Air Pollutants results in increased abundance of Particulate Matter] which results in decreased expression of NGP mRNA (PMID 39002939)
- [Air Pollutants results in increased abundance of Soot] which results in increased expression of NGP mRNA (PMID 34911549)
- [Air Pollutants results in increased abundance of [Ozone co-treated with Soot]] which results in decreased expression of NHERF2 mRNA (PMID 34911549)
- [Air Pollutants results in increased abundance of Particulate Matter] which results in decreased expression of NHERF4 mRNA (PMID 32579111)
- [Air Pollutants results in increased abundance of Particulate Matter] which results in decreased expression of NHLH2 mRNA (PMID 32579111)
- [Air Pollutants results in increased abundance of [Ozone co-treated with Soot]] which results in decreased expression of NHLRC1 mRNA (PMID 34911549)
- [Air Pollutants results in increased abundance of Particulate Matter] which results in increased expression of NHLRC1 mRNA (PMID 29883952)
- [Air Pollutants results in increased abundance of [Ozone co-treated with Soot]] which results in decreased expression of NHLRC2 mRNA (PMID 34911549)
- [Air Pollutants results in increased abundance of [Ozone co-treated with Soot]] which results in increased expression of NHP2 mRNA (PMID 34911549)
- [Air Pollutants results in increased abundance of Ozone] which results in increased expression of NHP2 mRNA (PMID 34911549)
- [Air Pollutants results in increased abundance of [Ozone co-treated with Soot]] which results in increased expression of NICN1 mRNA (PMID 34911549)
- [Air Pollutants results in increased abundance of Particulate Matter] which results in increased expression of NID1 mRNA (PMID 34356074)
- [Air Pollutants results in increased abundance of [Ozone co-treated with Soot]] which results in increased expression of NIF3L1 mRNA (PMID 34911549)
- [Air Pollutants results in increased abundance of Particulate Matter] which results in increased expression of NIM1K mRNA (PMID 32579111)
- [Air Pollutants results in increased abundance of Ozone] which results in decreased expression of NIN mRNA (PMID 27106289)
- [Air Pollutants results in increased abundance of Ozone] which results in decreased expression of NINL mRNA (PMID 27106289)
- [Air Pollutants results in increased abundance of [Ozone co-treated with Soot]] which results in decreased expression of NIPAL1 mRNA (PMID 34911549)
- [Air Pollutants results in increased abundance of [Ozone co-treated with Soot]] which results in decreased expression of NIPAL3 mRNA (PMID 34911549)
- [Air Pollutants results in increased abundance of Particulate Matter] which results in increased expression of NIPAL3 mRNA (PMID 32579111)
- [Air Pollutants results in increased abundance of Particulate Matter] which results in increased expression of NISCH mRNA (PMID 32579111)
- [Air Pollutants results in increased abundance of [Ozone co-treated with Soot]] which results in decreased expression of NKAIN4 mRNA (PMID 34911549)
- [Air Pollutants results in increased abundance of Ozone] which results in decreased expression of NKAIN4 mRNA (PMID 34911549)
- [Air Pollutants results in increased abundance of Particulate Matter] which results in increased expression of NKAIN4 mRNA (PMID 29883952)
- [Air Pollutants results in increased abundance of Particulate Matter] which results in increased expression of NKAP mRNA (PMID 32579111)
- [Air Pollutants results in increased abundance of [Ozone co-treated with Soot]] which results in decreased expression of NKD1 mRNA (PMID 34911549)
- [Air Pollutants results in increased abundance of [Ozone co-treated with Soot]] which results in decreased expression of NKD2 mRNA (PMID 34911549)
- [Air Pollutants results in increased abundance of Ozone] which results in decreased expression of NKD2 mRNA (PMID 34911549)
- [Air Pollutants results in increased abundance of [Ozone co-treated with Soot]] which results in decreased expression of NKG7 mRNA (PMID 34911549)
- [Air Pollutants results in increased abundance of Ozone] which results in decreased expression of NKG7 mRNA (PMID 34911549)
- [Air Pollutants results in increased abundance of Particulate Matter] which results in decreased expression of NKIRAS1 mRNA (PMID 29883952)
- [Air Pollutants results in increased abundance of Particulate Matter] which results in increased expression of NLGN2 mRNA (PMID 32579111)
- [Air Pollutants results in increased abundance of Particulate Matter] which results in decreased expression of NLK mRNA (PMID 29883952)
- [Air Pollutants results in increased abundance of [Ozone co-treated with Soot]] which results in decreased expression of NLRC4 mRNA (PMID 34911549)
- [Air Pollutants results in increased abundance of [Ozone co-treated with Soot]] which results in decreased expression of NLRC5 mRNA (PMID 34911549)
- [Air Pollutants results in increased abundance of Ozone] which results in decreased expression of NLRC5 mRNA (PMID 34911549)
- [Air Pollutants results in increased abundance of Particulate Matter] which results in decreased expression of NLRP10 mRNA (PMID 36008994)
- [Air Pollutants results in increased abundance of Particulate Matter] which results in increased expression of NLRP12 mRNA (PMID 20932730)
- [Air Pollutants results in increased abundance of Soot] which results in increased expression of NLRP12 mRNA (PMID 34911549)
- [Air Pollutants results in increased abundance of Ozone] which results in increased expression of NLRP3 protein (PMID 26731380)
- [Air Pollutants results in increased abundance of Particulate Matter] which results in increased expression of NLRP3 mRNA (PMID 34029838, 35795853, 36008994)
- [Air Pollutants results in increased abundance of Particulate Matter] which results in increased expression of NLRP3 protein (PMID 33780121, 34029838, 35795853)
- [[Air Pollutants results in increased abundance of Particulate Matter] which results in increased susceptibility to Dietary Fats] which results in increased expression of NLRP3 mRNA (PMID 37062408)
- [Air Pollutants results in increased abundance of Soot] which results in increased expression of NLRP3 mRNA (PMID 34911549)
- benzyloxycarbonyltyrosyl-valyl-alanyl-aspartic acid fluoromethyl ketone inhibits the reaction [[Air Pollutants results in increased abundance of Particulate Matter] which results in increased expression of NLRP3 mRNA] (PMID 34029838)
- benzyloxycarbonyltyrosyl-valyl-alanyl-aspartic acid fluoromethyl ketone inhibits the reaction [[Air Pollutants results in increased abundance of Particulate Matter] which results in increased expression of NLRP3 protein] (PMID 34029838)
- Cytochalasin D inhibits the reaction [[Air Pollutants results in increased abundance of Particulate Matter] which results in increased expression of NLRP3 mRNA] (PMID 37062408)
- Lipopolysaccharides promotes the reaction [[Air Pollutants results in increased abundance of Particulate Matter] which results in increased expression of NLRP3 protein] (PMID 37062408)
- salvianolic acid B inhibits the reaction [[Air Pollutants results in increased abundance of Particulate Matter] which results in increased expression of NLRP3 mRNA] (PMID 35795853)
- salvianolic acid B inhibits the reaction [[Air Pollutants results in increased abundance of Particulate Matter] which results in increased expression of NLRP3 protein] (PMID 35795853)
- ST2825 inhibits the reaction [[Air Pollutants results in increased abundance of Particulate Matter] which results in increased expression of NLRP3 mRNA] (PMID 35795853)
- ST2825 inhibits the reaction [[Air Pollutants results in increased abundance of Particulate Matter] which results in increased expression of NLRP3 protein] (PMID 35795853)
- [Air Pollutants results in increased abundance of Ozone] which results in increased expression of NLRP4B mRNA (PMID 27106289)
- [Air Pollutants results in increased abundance of [Ozone co-treated with Soot]] which results in decreased expression of NLRP5-PS mRNA (PMID 34911549)
- [Air Pollutants results in increased abundance of Ozone] which results in increased expression of NLRP6 mRNA (PMID 27106289)
- [Air Pollutants results in increased abundance of [Ozone co-treated with Soot]] which results in increased expression of NME1 mRNA (PMID 34911549)
- [Air Pollutants results in increased abundance of [Ozone co-treated with Soot]] which results in increased expression of NME2 mRNA (PMID 34911549)
- [Air Pollutants results in increased abundance of [Ozone co-treated with Soot]] which results in increased expression of NME5 mRNA (PMID 34911549)
- [Air Pollutants results in increased abundance of [Ozone co-treated with Soot]] which results in increased expression of NME7 mRNA (PMID 34911549)
- [Air Pollutants results in increased abundance of [Ozone co-treated with Soot]] which results in decreased expression of NMNAT2 mRNA (PMID 34911549)
- [Air Pollutants results in increased abundance of [Ozone co-treated with Soot]] which results in increased expression of NMRAL1 mRNA (PMID 34911549)
- [Air Pollutants results in increased abundance of Ozone] which results in increased expression of NMRAL1 mRNA (PMID 34911549)
- [Air Pollutants results in increased abundance of [Ozone co-treated with Soot]] which results in increased expression of NNAT mRNA (PMID 34911549)
- [Air Pollutants results in increased abundance of Ozone] which results in increased expression of NNAT mRNA (PMID 34911549)
- [Air Pollutants results in increased abundance of Particulate Matter] which results in decreased expression of NNMT mRNA (PMID 32780721)
- [Air Pollutants results in increased abundance of [Ozone co-treated with Soot]] which results in increased expression of NOC4L mRNA (PMID 34911549)
- [Air Pollutants results in increased abundance of [Ozone co-treated with Soot]] which results in decreased expression of NOD1 mRNA (PMID 34911549)
- [Air Pollutants results in increased abundance of Particulate Matter] which results in decreased expression of NOD1 mRNA (PMID 29883952)
- [Air Pollutants results in increased abundance of [Ozone co-treated with Soot]] which results in decreased expression of NOD2 mRNA (PMID 34911549)
- [Air Pollutants results in increased abundance of Ozone] which results in decreased expression of NOD2 mRNA (PMID 34911549)
- [Air Pollutants results in increased abundance of Particulate Matter] which results in increased expression of NOL6 mRNA (PMID 32579111)
- [Air Pollutants results in increased abundance of Particulate Matter] which results in increased expression of NOL7 mRNA (PMID 32579111)
- [Air Pollutants results in increased abundance of Ozone] which results in increased expression of NOL8 mRNA (PMID 27106289)
- [Air Pollutants results in increased abundance of Ozone] which results in increased expression of NOL9 mRNA (PMID 27106289)
- [Air Pollutants results in increased abundance of Particulate Matter] which results in increased expression of NOMO1 mRNA (PMID 32579111, 34356074)
- [Air Pollutants results in increased abundance of [Ozone co-treated with Soot]] which results in increased expression of NOP56 mRNA (PMID 34911549)
- [Air Pollutants results in increased abundance of [Ozone co-treated with Soot]] which results in increased expression of NOP58 mRNA (PMID 34911549)
- [Air Pollutants results in increased abundance of Particulate Matter] which results in increased expression of NOS1 mRNA (PMID 30391838, 32780721)
- [Air Pollutants results in increased abundance of Particulate Matter] which results in increased expression of NOS1 protein (PMID 30391838)
- [Air Pollutants results in increased abundance of [Ozone co-treated with Soot]] which results in decreased expression of NOS2 mRNA (PMID 34911549)
- [Air Pollutants results in increased abundance of Ozone] which results in decreased expression of NOS2 mRNA (PMID 34911549)
- [Air Pollutants results in increased abundance of Particulate Matter] which results in increased expression of NOS2 mRNA (PMID 20932730, 32004873, 32579111)
- [Air Pollutants results in increased abundance of Particulate Matter] which results in increased expression of NOS3 mRNA (PMID 32579111)
- [Air Pollutants results in increased abundance of [Ozone co-treated with Soot]] which results in decreased expression of NOSTRIN mRNA (PMID 34911549)
- [Air Pollutants results in increased abundance of Particulate Matter] which results in increased expression of NOSTRIN mRNA (PMID 29883952)
- [Air Pollutants results in increased abundance of [Ozone co-treated with Soot]] which results in decreased expression of NOTCH1 mRNA (PMID 34911549)
- [Air Pollutants results in increased abundance of Particulate Matter] which results in increased expression of NOTCH1 mRNA (PMID 32579111)
- [Air Pollutants results in increased abundance of [Ozone co-treated with Soot]] which results in decreased expression of NOTCH3 mRNA (PMID 34911549)
- [Air Pollutants results in increased abundance of [Ozone co-treated with Soot]] which results in decreased expression of NOTCH4 mRNA (PMID 34911549)
- [Air Pollutants results in increased abundance of Ozone] which results in decreased expression of NOTCH4 mRNA (PMID 34911549)
- [Air Pollutants results in increased abundance of Particulate Matter] which results in decreased expression of NOTCH4 mRNA (PMID 29883952)
- [Air Pollutants results in increased abundance of [Ozone co-treated with Soot]] which results in decreased expression of NOTUM mRNA (PMID 34911549)
- [Air Pollutants results in increased abundance of Ozone] which results in decreased expression of NOVA1 mRNA (PMID 34911549)
- [Air Pollutants results in increased abundance of [Ozone co-treated with Soot]] which results in decreased expression of NOVA2 mRNA (PMID 34911549)
- [Air Pollutants results in increased abundance of Ozone] which results in decreased expression of NOVA2 mRNA (PMID 34911549)
- [Air Pollutants results in increased abundance of Particulate Matter] which results in increased expression of NOX1 mRNA (PMID 20932730)
- [Air Pollutants results in increased abundance of [Ozone co-treated with Soot]] which results in decreased expression of NOX4 mRNA (PMID 34911549)
- [Air Pollutants results in increased abundance of Particulate Matter] which results in increased expression of NOX4 mRNA (PMID 20932730, 35247710)
- [Air Pollutants results in increased abundance of Particulate Matter] which results in increased expression of NOX4 protein (PMID 33780121)
- Polyphenols inhibits the reaction [[Air Pollutants results in increased abundance of Particulate Matter] which results in increased expression of NOX4 mRNA] (PMID 20932730)
- TLR3 protein affects the reaction [[Air Pollutants results in increased abundance of Particulate Matter] which results in increased expression of NOX4 mRNA] (PMID 35247710)
- [Air Pollutants results in increased abundance of [Ozone co-treated with Soot]] which results in increased expression of NOXA1 mRNA (PMID 34911549)
- [Air Pollutants results in increased abundance of [Ozone co-treated with Soot]] which results in increased expression of NOXO1 mRNA (PMID 34911549)
- [Air Pollutants results in increased abundance of Particulate Matter] which results in increased expression of NOXO1 mRNA (PMID 20932730)
- [Air Pollutants results in increased abundance of Particulate Matter] which results in decreased expression of NPAS2 mRNA (PMID 32780721, 33241196)
- [Air Pollutants results in increased abundance of Particulate Matter] which results in increased expression of NPAS2 mRNA (PMID 36068749)
- [Air Pollutants results in increased abundance of Ozone] which results in increased expression of NPAT mRNA (PMID 34911549)
- [Air Pollutants results in increased abundance of [Ozone co-treated with Soot]] which results in decreased expression of NPC1 mRNA (PMID 34911549)
- [Air Pollutants results in increased abundance of [Ozone co-treated with Soot]] which results in increased expression of NPC2 mRNA (PMID 34911549)
- [Air Pollutants results in increased abundance of Ozone] which results in increased expression of NPC2 mRNA (PMID 34911549)
- [Air Pollutants results in increased abundance of [Ozone co-treated with Soot]] which results in decreased expression of NPEPL1 mRNA (PMID 34911549)
- [Air Pollutants results in increased abundance of Ozone] which results in decreased expression of NPFF mRNA (PMID 34911549)
- [Air Pollutants results in increased abundance of Particulate Matter] which results in increased expression of NPFFR2 mRNA (PMID 29883952)
- [Air Pollutants results in increased abundance of [Ozone co-treated with Soot]] which results in increased expression of NPHP1 mRNA (PMID 34911549)
- [Air Pollutants results in increased abundance of [Ozone co-treated with Soot]] which results in increased expression of NPHP4 mRNA (PMID 34911549)
- [Air Pollutants results in increased abundance of Particulate Matter] which results in increased expression of NPHP4 mRNA (PMID 32579111)
- [Air Pollutants results in increased abundance of [Ozone co-treated with Soot]] which results in increased expression of NPM3 mRNA (PMID 34911549)
- [Air Pollutants results in increased abundance of [Ozone co-treated with Soot]] which results in decreased expression of NPNT mRNA (PMID 34911549)
- [Air Pollutants results in increased abundance of Particulate Matter] which results in increased expression of NPNT mRNA (PMID 29883952)
- [Air Pollutants results in increased abundance of Particulate Matter] which results in increased expression of NPPA mRNA (PMID 36068749)
- [Air Pollutants results in increased abundance of Particulate Matter] which results in increased expression of NPPB mRNA (PMID 32846909)
- [Air Pollutants results in increased abundance of [Ozone co-treated with Soot]] which results in decreased expression of NPR1 mRNA (PMID 34911549)
- [Air Pollutants results in increased abundance of Ozone] which results in decreased expression of NPR1 mRNA (PMID 34911549)
- [Air Pollutants results in increased abundance of [Ozone co-treated with Soot]] which results in decreased expression of NPR2 mRNA (PMID 34911549)
- [Air Pollutants results in increased abundance of [Ozone co-treated with Soot]] which results in decreased expression of NPR3 mRNA (PMID 34911549)
- [Air Pollutants results in increased abundance of Ozone] which results in decreased expression of NPR3 mRNA (PMID 27106289, 34911549)
- [Air Pollutants results in increased abundance of [Ozone co-treated with Soot]] which results in decreased expression of NPTX1 mRNA (PMID 34911549)
- [Air Pollutants results in increased abundance of Particulate Matter] which results in increased expression of NPTX1 mRNA (PMID 32579111)
- [Air Pollutants results in increased abundance of Ozone] which results in increased expression of NPTX2 mRNA (PMID 27106289)
- [Air Pollutants results in increased abundance of Particulate Matter] which results in increased expression of NPTXR mRNA (PMID 32579111)
- [Air Pollutants results in increased abundance of [Ozone co-treated with Soot]] which results in increased expression of NQO1 mRNA (PMID 34911549)
- [Air Pollutants results in increased abundance of Ozone] which results in increased expression of NQO1 mRNA (PMID 34911549)
- [Air Pollutants results in increased abundance of Particulate Matter] which results in decreased expression of NQO1 protein (PMID 37263574)
- [Air Pollutants results in increased abundance of Particulate Matter] which results in increased expression of NQO1 mRNA (PMID 34356074)
- [Vitamin B 6 co-treated with Vitamin B 12 co-treated with Folic Acid] inhibits the reaction [[Air Pollutants results in increased abundance of Particulate Matter] which results in decreased expression of NQO1 protein] (PMID 37263574)
- [Air Pollutants results in increased abundance of Ozone] which results in increased expression of NQO2 mRNA (PMID 34911549)
- [Air Pollutants results in increased abundance of Particulate Matter] which results in increased expression of NR0B2 mRNA (PMID 34327871)
- [Air Pollutants results in increased abundance of [Ozone co-treated with Soot]] which results in decreased expression of NR1D1 mRNA (PMID 34911549)
- [Air Pollutants results in increased abundance of Ozone] which results in decreased expression of NR1D1 mRNA (PMID 34911549)
- [Air Pollutants results in increased abundance of Particulate Matter] which results in increased expression of NR1D1 mRNA (PMID 32579111)
- [Air Pollutants results in increased abundance of Ozone] which results in decreased expression of NR1D2 mRNA (PMID 27106289)
- [Air Pollutants results in increased abundance of [Ozone co-treated with Soot]] which results in decreased expression of NR1H3 mRNA (PMID 34911549)
- [Air Pollutants results in increased abundance of Particulate Matter] which results in decreased expression of NR1H3 mRNA (PMID 34327871)
- [Air Pollutants results in increased abundance of Ozone] which results in decreased expression of NR2F1 mRNA (PMID 34911549)
- [Air Pollutants results in increased abundance of Particulate Matter] which results in increased expression of NR3C1 mRNA (PMID 29883952)
- [Air Pollutants results in increased abundance of [Ozone co-treated with Soot]] which results in decreased expression of NR4A1 mRNA (PMID 34911549)
- [Air Pollutants results in increased abundance of Particulate Matter] which results in decreased expression of NR4A1 mRNA (PMID 32780721, 39002939)
- [Air Pollutants results in increased abundance of [Ozone co-treated with Soot]] which results in decreased expression of NR4A3 mRNA (PMID 34911549)
- [Air Pollutants results in increased abundance of Particulate Matter] which results in decreased expression of NR4A3 mRNA (PMID 32780721, 39002939)
- [Air Pollutants results in increased abundance of Soot] which results in decreased expression of NRAP mRNA (PMID 34911549)
- [Air Pollutants results in increased abundance of Ozone] which results in decreased expression of NRARP mRNA (PMID 34911549)
- [Air Pollutants results in increased abundance of Particulate Matter] which results in increased expression of NRBP1 mRNA (PMID 29883952)
- [Air Pollutants results in increased abundance of Soot] which results in decreased expression of NRBP2 mRNA (PMID 34911549)
- [Air Pollutants results in increased abundance of Ozone] which results in increased expression of NRCAM mRNA (PMID 34911549)
- [Air Pollutants results in increased abundance of Particulate Matter] which results in increased expression of NRCAM mRNA (PMID 29883952)
- [Air Pollutants results in increased abundance of [Ozone co-treated with Soot]] which affects the expression of NREP mRNA (PMID 34911549)
- [Air Pollutants results in increased abundance of Ozone] which affects the expression of NREP mRNA (PMID 34911549)
- [Air Pollutants results in increased abundance of Ozone] which results in increased expression of NRG1 mRNA (PMID 27106289)
- [Air Pollutants results in increased abundance of [Ozone co-treated with Soot]] which results in decreased expression of NRG2 mRNA (PMID 34911549)
- [Air Pollutants results in increased abundance of Particulate Matter] which results in decreased expression of NRG4 mRNA (PMID 29883952)
- [Air Pollutants results in increased abundance of Ozone] which results in decreased expression of NRGN mRNA (PMID 34911549)
- [Air Pollutants results in increased abundance of Particulate Matter] which results in increased expression of NRIP2 mRNA (PMID 29883952)
- [Air Pollutants results in increased abundance of [Ozone co-treated with Soot]] which results in increased expression of NRIP3 mRNA (PMID 34911549)
- [Air Pollutants results in increased abundance of Ozone] which results in increased expression of NRIP3 mRNA (PMID 34911549)
- [Air Pollutants results in increased abundance of [Ozone co-treated with Soot]] which results in increased expression of NRM mRNA (PMID 34911549)
- [Air Pollutants results in increased abundance of Ozone] which results in increased expression of NRM mRNA (PMID 34911549)
- [Air Pollutants results in increased abundance of Particulate Matter] which results in decreased expression of NRM mRNA (PMID 36008994)
- [Air Pollutants results in increased abundance of [Ozone co-treated with Soot]] which results in decreased expression of NRN1 mRNA (PMID 34911549)
- [Air Pollutants results in increased abundance of Ozone] which results in decreased expression of NRN1 mRNA (PMID 34911549)
- [Air Pollutants results in increased abundance of Particulate Matter] which results in decreased expression of NRN1 mRNA (PMID 29883952)
- [Air Pollutants results in increased abundance of Particulate Matter] which results in increased expression of NRP2 mRNA (PMID 30682754)
- [Air Pollutants results in increased abundance of Particulate Matter] which results in decreased expression of NRROS mRNA (PMID 29883952)
- [Air Pollutants results in increased abundance of Particulate Matter] which results in decreased expression of NRSN2 mRNA (PMID 29883952, 39180775)
- [Air Pollutants results in increased abundance of Particulate Matter] which results in decreased expression of NRXN1 mRNA (PMID 29883952)
- [Air Pollutants results in increased abundance of [Ozone co-treated with Soot]] which results in decreased expression of NRXN2 mRNA (PMID 34911549)
- [Air Pollutants results in increased abundance of Ozone] which results in decreased expression of NRXN2 mRNA (PMID 34911549)
- [Air Pollutants results in increased abundance of Particulate Matter] which results in increased expression of NRXN2 mRNA (PMID 32579111)
- [Air Pollutants results in increased abundance of Particulate Matter] which results in increased expression of NSA2 mRNA (PMID 32579111)
- [Air Pollutants results in increased abundance of [Ozone co-treated with Soot]] which results in increased expression of NSD2 mRNA (PMID 34911549)
- [Air Pollutants results in increased abundance of Ozone] which results in increased expression of NSD2 mRNA (PMID 34911549)
- [Air Pollutants results in increased abundance of Particulate Matter] which results in decreased expression of NSDHL mRNA (PMID 32780721)
- [Air Pollutants results in increased abundance of [Ozone co-treated with Soot]] which results in decreased expression of NSG1 mRNA (PMID 34911549)
- [Air Pollutants results in increased abundance of Ozone] which results in decreased expression of NSG1 mRNA (PMID 34911549)
- [Air Pollutants results in increased abundance of [Ozone co-treated with Soot]] which results in decreased expression of NSG2 mRNA (PMID 34911549)
- [Air Pollutants results in increased abundance of Ozone] which results in decreased expression of NSG2 mRNA (PMID 34911549)
- [Air Pollutants results in increased abundance of [Ozone co-treated with Soot]] which results in increased expression of NSL1 mRNA (PMID 34911549)
- [Air Pollutants results in increased abundance of Ozone] which results in increased expression of NSL1 mRNA (PMID 27106289)
- [Air Pollutants results in increased abundance of Particulate Matter] which results in decreased expression of NSL1 mRNA (PMID 36008994)
- [Air Pollutants results in increased abundance of Particulate Matter] which results in increased expression of NSMAF mRNA (PMID 29883952)
- [Air Pollutants results in increased abundance of [Ozone co-treated with Soot]] which results in increased expression of NSMCE1 mRNA (PMID 34911549)
- [Air Pollutants results in increased abundance of [Ozone co-treated with Soot]] which results in increased expression of NSMCE2 mRNA (PMID 34911549)
- [Air Pollutants results in increased abundance of [Ozone co-treated with Soot]] which results in decreased expression of NSMF mRNA (PMID 34911549)
- [Air Pollutants results in increased abundance of [Ozone co-treated with Soot]] which results in decreased expression of NSUN5 mRNA (PMID 34911549)
- [Air Pollutants results in increased abundance of Ozone] which results in decreased expression of NSUN5 mRNA (PMID 34911549)
- [Air Pollutants results in increased abundance of Ozone] which results in decreased expression of NSUN7 mRNA (PMID 34911549)
- [Air Pollutants results in increased abundance of Particulate Matter] which results in increased expression of NSUN7 mRNA (PMID 32579111)
- [Air Pollutants results in increased abundance of Ozone] which results in increased expression of NT5C2 mRNA (PMID 34911549)
- [Air Pollutants results in increased abundance of Particulate Matter] which results in increased expression of NT5DC3 mRNA (PMID 32579111)
- [Air Pollutants results in increased abundance of [Ozone co-treated with Soot]] which results in increased expression of NT5E mRNA (PMID 34911549)
- [Air Pollutants results in increased abundance of Ozone] which results in increased expression of NT5E mRNA (PMID 34911549)
- [Air Pollutants results in increased abundance of [Ozone co-treated with Soot]] which results in increased expression of NTM mRNA (PMID 34911549)
- [Air Pollutants results in increased abundance of Ozone] which results in increased expression of NTM mRNA (PMID 27106289, 34911549)
